Pathway figure: Regulating intestinal function to reduce atherogenic lipoproteins
Paper: Regulating intestinal function to reduce atherogenic lipoproteins. M Mahmood Hussain, et al. Clin Lipidol. ;8(4):10.2217/clp.13.40. PMC3881294, F2
Text mining of the figure suggests these Homo sapiens genes: LPA, MAG, MGAT1, MGAT3, MGAT2, DGAT1, DGAT2, PC

Caption: Two different pathways are involved in the synthesis of TAGs: the MAG pathway and G-3-P pathways. MAG is the predominant pathway in enterocytes that is involved in TAG synthesis. The G-3-P pathway is the major pathway for TAG synthesis by the liver. Dashed arrow used to denote a pathway not relevant to this article.DAG: Diacylglycerol; DGAT: Diacylglycerol acyltransferase; G-3-P: Glycerol-3-phosphate; GPAT: Glycerol-3-phosphate acyltransferanse; LPA: Lysophosphatidic acid; LPAAT: Lysophosphatidic acid acyltransferase; MAG: Monoacylglyerol; MGAT: Monoacylglycerol acyltransferase; PA: Phosphatidic acid; PAP: Phosphatidic acid phosphatase; PC: Phosphatidylcholine; PE: Phosphatidylethanolamine; TAG: Triglyceride.
